Organism: Homo sapiens
Source: PanglaoDB, cell type

Members (54):
1. ACADVL, ACTG2, ALKBH7, ANXA11, BACE2, BCL2, BMP7, BNIP3, CAPN1, CDH3, CTNNB1, DNPH1, DPP7, DUSP23, FBXO32, GYPC, HEBP2, ILK, IRF6, ITGA2, ITGA3, ITGB4, ITGB6, KRT14, KRT15, KRT17, KRT23, KRT5, KRT6B, LAMB3, LAMC2, METTL5, MMP7, MT1E, MT1L, MT1X, MYLK, NNMT, OPTN, PKP3, PLAU, PLP2, RAB13, RAB38, RARRES1, S100A14, SERINC2, SLC16A3, SLC25A37, SPHK1
2. SRSF4, TMEM14A, TP63, TYMP

Category: Basal cells